Reaction: Na(+) (MNXM27) [side 1] + D-glutamate (MNXM331) [side 1] = Na(+) (MNXM27) [side 2] + D-glutamate (MNXM331) [side 2]
Mass and charge balanced. Transport between compartments.
Compounds:
- Na(+) (MNXM27; chebi:29101), Na, charge 1, SMILES [Na+]
- D-glutamate (MNXM331; chebi:29986), C5H8NO4, charge -1, SMILES [NH3+][C@H](CCC(=O)[O-])C(=O)[O-]

The same reaction in each source database:
- ModelSEED: D-Glutamate [outside] + Na+ [outside] = D-Glutamate [inside] + Na+ [inside]

Names: D-glutamate transport in via sodium symport; GLU-Dt2na

Source identifiers: ModelSEED rxn30484
MetaNetX MNXR179232
